Dextrorphan
organism not stated, Comparative Toxicogenomics Database, MeSH D003917

Dextrorphan binds to protein:
- SIGMAR1 (PMID 10064839)

Interactions in context:
- CYP2D6 affects the chemical synthesis of Dextrorphan (PMID 18359183)
- [CYP2D6 protein results in increased metabolism of Dextromethorphan] which results in increased chemical synthesis of Dextrorphan (PMID 21606622)
- CYP3A4 protein results in increased metabolism of Dextrorphan (PMID 21606622)
- [CYP3A4 protein results in increased metabolism of Dextrorphan] which results in increased chemical synthesis of norlevorphanol (PMID 21606622)
